Heparan sulfate biosynthesis: steps and enzymes across species

Class: Glycan metabolism. Curated in 15 organisms.

Members:
- Xylosyltransferase 2 (EC 2.4.2.26), 6 proteins: L-seryl-[protein] + UDP-alpha-D-xylose = 3-O-(beta-D-xylosyl)-L-seryl-[protein] + UDP + H(+)
- Xylosyltransferase 1 (EC 2.4.2.26), 5 proteins: L-seryl-[protein] + UDP-alpha-D-xylose = 3-O-(beta-D-xylosyl)-L-seryl-[protein] + UDP + H(+)
- D-glucuronyl C5-epimerase (EC 5.1.3.17), 4 proteins: [heparosan-N-sulfate](n) = [heparan-N-sulfate](n)
- Bifunctional heparan sulfate N-deacetylase/N-sulfotransferase 1 (EC 3.5.1.-, 2.8.2.8), 4 proteins: N-acetyl-alpha-D-glucosaminyl-[heparan sulfate](n) + H2O = alpha-D-glucosaminyl-[heparan sulfate](n) + acetate; alpha-D-glucosaminyl-[heparan sulfate](n) + 3'-phosphoadenylyl sulfate = N-sulfo-alpha-D-glucosaminyl-[heparan sulfate](n) + adenosine 3',5'-bisphosphate + 2 H(+)
- Dermatan-sulfate epimerase (EC 5.1.3.19), 3 proteins: chondroitin 4'-sulfate = dermatan 4'-sulfate
- Bifunctional heparan sulfate N-deacetylase/N-sulfotransferase 2 (EC 3.5.1.-, 2.8.2.8), 3 proteins: alpha-D-glucosaminyl-[heparan sulfate](n) + 3'-phosphoadenylyl sulfate = N-sulfo-alpha-D-glucosaminyl-[heparan sulfate](n) + adenosine 3',5'-bisphosphate + 2 H(+); N-acetyl-alpha-D-glucosaminyl-[heparan sulfate](n) + H2O = alpha-D-glucosaminyl-[heparan sulfate](n) + acetate
- Beta-1,3-galactosyltransferase 6 (EC 2.4.1.134), 2 proteins: 3-O-(beta-D-galactosyl-(1->4)-beta-D-xylosyl)-L-seryl-[protein] + UDP-alpha-D-galactose = 3-O-(beta-D-galactosyl-(1->3)-beta-D-galactosyl-(1->4)-beta-D-xylosyl)-L-seryl-[protein] + UDP + H(+)
- Exostosin-like 3 (EC 2.4.1.223), 2 proteins: 3-O-(beta-D-GlcA-(1->3)-beta-D-Gal-(1->3)-beta-D-Gal-(1->4)-beta-D-Xyl)-L-seryl-[protein] + UDP-N-acetyl-alpha-D-glucosamine = 3-O-(alpha-D-GlcNAc-(1->4)-beta-D-GlcA-(1->3)-beta-D-Gal-(1->3)-beta-D-Gal-(1->4)-beta-D-Xyl)-L-seryl-[protein] + UDP + H(+)
- N-heparan sulfate sulfotransferase 4 (EC 2.8.2.8), 2 proteins: alpha-D-glucosaminyl-[heparan sulfate](n) + 3'-phosphoadenylyl sulfate = N-sulfo-alpha-D-glucosaminyl-[heparan sulfate](n) + adenosine 3',5'-bisphosphate + 2 H(+)
- Xylosyltransferase Oxt (EC 2.4.2.26), 2 proteins: L-seryl-[protein] + UDP-alpha-D-xylose = 3-O-(beta-D-xylosyl)-L-seryl-[protein] + UDP + H(+)
- Bifunctional heparan sulfate N-deacetylase/N-sulfotransferase 1 (EC 2.8.2.8, 3.-.-.-, 2.8.2.-), 2 proteins: alpha-D-glucosaminyl-[heparan sulfate](n) + 3'-phosphoadenylyl sulfate = N-sulfo-alpha-D-glucosaminyl-[heparan sulfate](n) + adenosine 3',5'-bisphosphate + 2 H(+)
- Xylosyltransferase sqv-6 (EC 2.4.2.26), 2 proteins: L-seryl-[protein] + UDP-alpha-D-xylose = 3-O-(beta-D-xylosyl)-L-seryl-[protein] + UDP + H(+)
- Xylosyltransferase (EC 2.4.2.26), 2 proteins: L-seryl-[protein] + UDP-alpha-D-xylose = 3-O-(beta-D-xylosyl)-L-seryl-[protein] + UDP + H(+)
- Exostosin-like 2 (EC 2.4.1.223), 1 protein: 3-O-(beta-D-GlcA-(1->3)-beta-D-Gal-(1->3)-beta-D-Gal-(1->4)-beta-D-Xyl)-L-seryl-[protein] + UDP-N-acetyl-alpha-D-glucosamine = 3-O-(alpha-D-GlcNAc-(1->4)-beta-D-GlcA-(1->3)-beta-D-Gal-(1->3)-beta-D-Gal-(1->4)-beta-D-Xyl)-L-seryl-[protein] + UDP + H(+)
- Bifunctional heparan sulfate N-deacetylase/N-sulfotransferase 3 (EC 3.-.-.-, 2.8.2.8), 1 protein: alpha-D-glucosaminyl-[heparan sulfate](n) + 3'-phosphoadenylyl sulfate = N-sulfo-alpha-D-glucosaminyl-[heparan sulfate](n) + adenosine 3',5'-bisphosphate + 2 H(+)
- Bifunctional heparan sulfate N-deacetylase/N-sulfotransferase 3 (EC 2.8.2.8, 3.-.-.-, 2.8.2.-), 1 protein: alpha-D-glucosaminyl-[heparan sulfate](n) + 3'-phosphoadenylyl sulfate = N-sulfo-alpha-D-glucosaminyl-[heparan sulfate](n) + adenosine 3',5'-bisphosphate + 2 H(+)
- Heparan sulfate 2-O-sulfotransferase (EC 2.8.2.-), 1 protein
- Exostosin-3 (EC 2.4.1.223), 1 protein: 3-O-(beta-D-GlcA-(1->3)-beta-D-Gal-(1->3)-beta-D-Gal-(1->4)-beta-D-Xyl)-L-seryl-[protein] + UDP-N-acetyl-alpha-D-glucosamine = 3-O-(alpha-D-GlcNAc-(1->4)-beta-D-GlcA-(1->3)-beta-D-Gal-(1->3)-beta-D-Gal-(1->4)-beta-D-Xyl)-L-seryl-[protein] + UDP + H(+)
- Bifunctional heparan sulfate N-deacetylase/N-sulfotransferase (EC 2.8.2.8, 3.-.-.-, 2.8.2.-), 1 protein: alpha-D-glucosaminyl-[heparan sulfate](n) + 3'-phosphoadenylyl sulfate = N-sulfo-alpha-D-glucosaminyl-[heparan sulfate](n) + adenosine 3',5'-bisphosphate + 2 H(+)
- Exostosin-2 (EC 2.4.1.224, 2.4.1.225), 1 protein: 3-O-{[(1->4)-beta-D-GlcA-(1->4)-alpha-D-GlcNAc](n)-(1->4)-beta-D-GlcA-(1->3)-beta-D-Gal-(1->3)-beta-D-Gal-(1->4)-beta-D-Xyl}-L-seryl-[protein] + UDP-N-acetyl-alpha-D-glucosamine = 3-O-{alpha-D-GlcNAc-[(1->4)-beta-D-GlcA-(1->4)-alpha-D-GlcNAc](n)-(1->4)-beta-D-GlcA-(1->3)-beta-D-Gal-(1->3)-beta-D-Gal-(1->4)-beta-D-Xyl}-L-seryl-[protein] + UDP + H(+); 3-O-{alpha-D-GlcNAc-[(1->4)-beta-D-GlcA-(1->4)-alpha-D-GlcNAc](n)-(1->4)-beta-D-GlcA-(1->3)-beta-D-Gal-(1->3)-beta-D-Gal-(1->4)-beta-D-Xyl}-L-seryl-[protein] + UDP-alpha-D-glucuronate = 3-O-{[(1->4)-beta-D-GlcA-(1->4)-alpha-D-GlcNAc](n+1)-(1->4)-beta-D-GlcA-(1->3)-beta-D-Gal-(1->3)-beta-D-Gal-(1->4)-beta-D-Xyl}-L-seryl-[protein] + UDP + H(+)
- Exostosin-1 (EC 2.4.1.224, 2.4.1.225), 1 protein: 3-O-{[(1->4)-beta-D-GlcA-(1->4)-alpha-D-GlcNAc](n)-(1->4)-beta-D-GlcA-(1->3)-beta-D-Gal-(1->3)-beta-D-Gal-(1->4)-beta-D-Xyl}-L-seryl-[protein] + UDP-N-acetyl-alpha-D-glucosamine = 3-O-{alpha-D-GlcNAc-[(1->4)-beta-D-GlcA-(1->4)-alpha-D-GlcNAc](n)-(1->4)-beta-D-GlcA-(1->3)-beta-D-Gal-(1->3)-beta-D-Gal-(1->4)-beta-D-Xyl}-L-seryl-[protein] + UDP + H(+); 3-O-{alpha-D-GlcNAc-[(1->4)-beta-D-GlcA-(1->4)-alpha-D-GlcNAc](n)-(1->4)-beta-D-GlcA-(1->3)-beta-D-Gal-(1->3)-beta-D-Gal-(1->4)-beta-D-Xyl}-L-seryl-[protein] + UDP-alpha-D-glucuronate = 3-O-{[(1->4)-beta-D-GlcA-(1->4)-alpha-D-GlcNAc](n+1)-(1->4)-beta-D-GlcA-(1->3)-beta-D-Gal-(1->3)-beta-D-Gal-(1->4)-beta-D-Xyl}-L-seryl-[protein] + UDP + H(+)
- Exostosin-like-3 homolog (EC 2.4.1.223, 2.4.1.224, 2.4.1.225), 1 protein: 3-O-(beta-D-GlcA-(1->3)-beta-D-Gal-(1->3)-beta-D-Gal-(1->4)-beta-D-Xyl)-L-seryl-[protein] + UDP-N-acetyl-alpha-D-glucosamine = 3-O-(alpha-D-GlcNAc-(1->4)-beta-D-GlcA-(1->3)-beta-D-Gal-(1->3)-beta-D-Gal-(1->4)-beta-D-Xyl)-L-seryl-[protein] + UDP + H(+); 3-O-{[(1->4)-beta-D-GlcA-(1->4)-alpha-D-GlcNAc](n)-(1->4)-beta-D-GlcA-(1->3)-beta-D-Gal-(1->3)-beta-D-Gal-(1->4)-beta-D-Xyl}-L-seryl-[protein] + UDP-N-acetyl-alpha-D-glucosamine = 3-O-{alpha-D-GlcNAc-[(1->4)-beta-D-GlcA-(1->4)-alpha-D-GlcNAc](n)-(1->4)-beta-D-GlcA-(1->3)-beta-D-Gal-(1->3)-beta-D-Gal-(1->4)-beta-D-Xyl}-L-seryl-[protein] + UDP + H(+); 3-O-{alpha-D-GlcNAc-[(1->4)-beta-D-GlcA-(1->4)-alpha-D-GlcNAc](n)-(1->4)-beta-D-GlcA-(1->3)-beta-D-Gal-(1->3)-beta-D-Gal-(1->4)-beta-D-Xyl}-L-seryl-[protein] + UDP-alpha-D-glucuronate = 3-O-{[(1->4)-beta-D-GlcA-(1->4)-alpha-D-GlcNAc](n+1)-(1->4)-beta-D-GlcA-(1->3)-beta-D-Gal-(1->3)-beta-D-Gal-(1->4)-beta-D-Xyl}-L-seryl-[protein] + UDP + H(+)
- Beta-1,3-galactosyltransferase sqv-2 (EC 2.4.1.134), 1 protein: 3-O-(beta-D-galactosyl-(1->4)-beta-D-xylosyl)-L-seryl-[protein] + UDP-alpha-D-galactose = 3-O-(beta-D-galactosyl-(1->3)-beta-D-galactosyl-(1->4)-beta-D-xylosyl)-L-seryl-[protein] + UDP + H(+)
- D-glucuronyl C5-epimerase B (EC 5.1.3.17), 1 protein: [heparosan-N-sulfate](n) = [heparan-N-sulfate](n)
